A biochemical reaction

Equation:
Palmitoylphosphatidylcholine + Lipid IIA <=> 2-Acyl-sn-glycero-3-phosphocholine + Lipid IIB

Compounds:
Palmitoylphosphatidylcholine (C03889, C25H49NO8PR)
2-Acyl-sn-glycero-3-phosphocholine (C04233, C9H20NO7PR)
Lipid IIA (C19884, C73H139N3O26P2)
Lipid IIB (C22002, C89H169N3O27P2)

Substrate-product pairs:
Lipid IIA / Lipid IIB (RC00037)
Palmitoylphosphatidylcholine / 2-Acyl-sn-glycero-3-phosphocholine (RC00041)

Pathways:
Lipopolysaccharide biosynthesis (map00540)

Name of this reaction: 1-palmitoyl-2-acyl-sn-glycero-3-phosphocholine:lipid-IIA palmitoyltransferase
KEGG reaction R12206

Enzymes:
lipid IVA palmitoyltransferase (EC 2.3.1.251)

Orthologs:
lipid IVA palmitoyltransferase (pagP, crcA, K12973): E. coli pagP

Cross-references:
RHEA: 46875
